(-)-4'-methoxycyclopenin (cpd32188) in ModelSEED biochemistry

formula C18H16N2O4, charge 0, mass 324.335; SMILES COc1ccc([C@H]2O[C@]23C(=O)Nc2ccccc2C(=O)N3C)cc1; InChIKey SWIRFBNCYVYLDV-QAPCUYQASA-N

Synonyms: (-)-4'-methoxycyclopenine; (3S,3'R)-3'-(4-methoxyphenyl)-4-methyl-1H-spiro[1,4-benzodiazepine-3,2'-oxirane]-2,5-dione

MetaCyc CPD-18301

Formed in:
- O2 + 2-Oxoglutarate + 4'-methoxydehydrocyclopeptin => CO2 + Succinate + (-)-4'-methoxycyclopenin (rxn43696)
- 2 O2 + 2 2-Oxoglutarate + 4'-methoxycyclopeptin => H2O + 2 CO2 + 2 Succinate + (-)-4'-methoxycyclopenin (rxn58809)
Consumed in:
- (-)-4'-methoxycyclopenin <=> H+ + methyl isocyanate + 4'-methoxyviridicatin (rxn46589)